Caption: GA-inhibited Hsp90 protective pathways in Aβ-induced neuronal toxicity and long-term memory impairment. GA-induced Hsp90 inhibition leads to HSF-1 release that subsequently transactivates Hsps, such as Hsp70 and Hsp90. Upregulated Hsp70 have the potential to counter Aβ-induced oxidative stress by several antioxidative mechanisms that ultimately reduce Aβ-induce apoptosis. GA also activates p70s6k, a key factor in mTOR signaling pathway, which results in long-term memory improvement, disrupted by exogenous Aβ. P70s6k activation also reduces neuronal apoptosis by activation of autophagy, reduction of oxidative stress and the activation of antiapoptotic agents, such as Bcl-2
Paper: Collaboration of geldanamycin-activated P70S6K and Hsp70 against beta-amyloid-induced hippocampal apoptosis: an approach to long-term memory and learning. Nayereh Zare, et al. Cell Stress Chaperones. 2015 Mar;20(2):309-319. PMC4326392, Fig. 9
Pathway figure: GA-inhibited Hsp90 protective pathways in ABeta-induced neuronal toxicity and long-term memory impairment
